RHEA:11040: imidazoleglycerol-phosphate dehydratase (part 1 of 3)

Enzyme classification: EC 4.2.1.19, imidazoleglycerol-phosphate dehydratase
Equation: D-erythro-1-(imidazol-4-yl)glycerol 3-phosphate = 3-(imidazol-4-yl)-2-oxopropyl phosphate + H2O
Left side:
- D-erythro-1-(imidazol-4-yl)glycerol 3-phosphate [D-erythro-1-(imidazol-4-yl)glycerol 3-phosphate(2−)]: CHEBI:58278; formula C6H9N2O6P, charge -2; SMILES O=P([O-])([O-])OC[C@@H](O)[C@@H](O)c1c[nH]cn1
Right side:
- 3-(imidazol-4-yl)-2-oxopropyl phosphate [3-(imidazol-4-yl)-2-oxopropyl phosphate(2−)]: CHEBI:57766; formula C6H7N2O5P, charge -2; SMILES O=C(COP(=O)([O-])[O-])Cc1c[nH]cn1
- H2O [water]: CHEBI:15377; formula H2O, charge 0; SMILES O
Reaction SMILES (left to right): O=P([O-])([O-])OC[C@@H](O)[C@@H](O)C1=CNC=N1>>O=C(COP(=O)([O-])[O-])CC1=CNC=N1.[H]O[H]
Status: approved, chemically balanced.
Gene Ontology function: GO:0004424 imidazoleglycerol-phosphate dehydratase activity
Cross-references: EcoCyc IMIDPHOSDEHYD-RXN; MetaCyc IMIDPHOSDEHYD-RXN; KEGG R03457

Enzymes curated in Swiss-Prot (558 proteins, 555 organisms):
- Arabidopsis thaliana (Mouse-ear cress): HISN5B, Imidazoleglycerol-phosphate dehydratase 2, chloroplastic (O23346; experimental; PMID:26095028); HISN5A, Imidazoleglycerol-phosphate dehydratase 1, chloroplastic (P34047; experimental; PMID:8066131)
- Cryptococcus deneoformans (strain JEC21 / ATCC MYA-565) (Cryptococcus neoformans var. neoformans serotype D): HIS3, Imidazoleglycerol-phosphate dehydratase (P0CO22; experimental; PMID:8045413)
- Mycobacterium tuberculosis (strain ATCC 25618 / H37Rv): hisB, Imidazoleglycerol-phosphate dehydratase (P9WML9; experimental; PMID:24311587)
- Acetivibrio thermocellus (strain ATCC 27405 / DSM 1237 / JCM 9322 / NBRC 103400 / NCIMB 10682 / NRRL B-4536 / VPI 7372) (Clostridium thermocellum): hisB, Imidazoleglycerol-phosphate dehydratase (A3DJF3; by sequence model)
- Acidiphilium cryptum (strain JF-5): hisB, Imidazoleglycerol-phosphate dehydratase (A5FYE1; by sequence model)
- Acidithiobacillus ferrooxidans (strain ATCC 23270 / DSM 14882 / CIP 104768 / NCIMB 8455) (Ferrobacillus ferrooxidans (strain ATCC 23270)): hisB, Imidazoleglycerol-phosphate dehydratase (B7JA16; by sequence model)
- Acidithiobacillus ferrooxidans (strain ATCC 53993 / BNL-5-31) (Leptospirillum ferrooxidans (ATCC 53993)): hisB, Imidazoleglycerol-phosphate dehydratase (B5EQE9; by sequence model)
- Acidothermus cellulolyticus (strain ATCC 43068 / DSM 8971 / 11B): hisB, Imidazoleglycerol-phosphate dehydratase (A0LTS3; by sequence model)
- Acidovorax ebreus (strain TPSY) (Diaphorobacter sp. (strain TPSY)): hisB, Imidazoleglycerol-phosphate dehydratase (B9MDV5; by sequence model)
- Acidovorax sp. (strain JS42): hisB, Imidazoleglycerol-phosphate dehydratase (A1W432; by sequence model)
- Acinetobacter baumannii (strain AYE): hisB, Imidazoleglycerol-phosphate dehydratase (B0V8S1; by sequence model)
- Acinetobacter baumannii (strain SDF): hisB, Imidazoleglycerol-phosphate dehydratase (B0VPC2; by sequence model)
- Acinetobacter baylyi (strain ATCC 33305 / BD413 / ADP1): hisB, Imidazoleglycerol-phosphate dehydratase (Q6F7A8; by sequence model)
- Actinobacillus pleuropneumoniae serotype 3 (strain JL03): hisB, Histidine biosynthesis bifunctional protein HisB (B0BU51; by sequence model)
- Actinobacillus pleuropneumoniae serotype 5b (strain L20): hisB, Histidine biosynthesis bifunctional protein HisB (A3N3W1; by sequence model)
- Actinobacillus pleuropneumoniae serotype 7 (strain AP76): hisB, Histidine biosynthesis bifunctional protein HisB (B3GZG9; by sequence model)
- Actinobacillus succinogenes (strain ATCC 55618 / DSM 22257 / CCUG 43843 / 130Z): hisB, Histidine biosynthesis bifunctional protein HisB (A6VM11; by sequence model)
- Afipia carboxidovorans (strain ATCC 49405 / DSM 1227 / KCTC 32145 / OM5) (Oligotropha carboxidovorans): hisB, Imidazoleglycerol-phosphate dehydratase (B6JAL6; by sequence model)
- Agrobacterium fabrum (strain C58 / ATCC 33970) (Agrobacterium tumefaciens (strain C58)): hisB, Imidazoleglycerol-phosphate dehydratase (Q8UJ89; by sequence model)
- Akkermansia muciniphila (strain ATCC BAA-835 / DSM 22959 / JCM 33894 / BCRC 81048 / CCUG 64013 / CIP 107961 / Muc): hisB, Imidazoleglycerol-phosphate dehydratase (B2UL23; by sequence model)
- Albidiferax ferrireducens (strain ATCC BAA-621 / DSM 15236 / T118) (Rhodoferax ferrireducens): hisB, Imidazoleglycerol-phosphate dehydratase (Q21U94; by sequence model)
- Alcanivorax borkumensis (strain ATCC 700651 / DSM 11573 / NCIMB 13689 / SK2): hisB, Imidazoleglycerol-phosphate dehydratase (Q0VM69; by sequence model)
- Aliarcobacter butzleri (strain RM4018) (Arcobacter butzleri): hisB, Imidazoleglycerol-phosphate dehydratase (A8ETG3; by sequence model)
- Alkalilimnicola ehrlichii (strain ATCC BAA-1101 / DSM 17681 / MLHE-1): hisB, Imidazoleglycerol-phosphate dehydratase (Q0A5D0; by sequence model)
- Alkaliphilus metalliredigens (strain QYMF): hisB, Imidazoleglycerol-phosphate dehydratase (A6TKT3; by sequence model)
- Aminomonas aminovorus: hisB, Imidazoleglycerol-phosphate dehydratase (Q8KY27; by sequence model)
- Anaeromyxobacter dehalogenans (strain 2CP-C): hisB, Imidazoleglycerol-phosphate dehydratase (Q2INV5; by sequence model)
- Anaeromyxobacter dehalogenans (strain ATCC BAA-258 / DSM 21875 / 2CP-1): hisB, Imidazoleglycerol-phosphate dehydratase (B8JDL0; by sequence model)
- Anaeromyxobacter sp. (strain Fw109-5): hisB, Imidazoleglycerol-phosphate dehydratase (A7H8C1; by sequence model)
- Anaeromyxobacter sp. (strain K): hisB, Imidazoleglycerol-phosphate dehydratase (B4UDJ7; by sequence model)
- Aquifex aeolicus (strain VF5): hisB, Imidazoleglycerol-phosphate dehydratase (O66455; by sequence model)
- Archaeoglobus fulgidus (strain ATCC 49558 / DSM 4304 / JCM 9628 / NBRC 100126 / VC-16): hisB, Imidazoleglycerol-phosphate dehydratase (O29277; by sequence model)
- Aromatoleum aromaticum (strain DSM 19018 / LMG 30748 / EbN1) (Azoarcus sp. (strain EbN1)): hisB, Imidazoleglycerol-phosphate dehydratase (Q5P792; by sequence model)
- Arthrobacter sp. (strain FB24): hisB, Imidazoleglycerol-phosphate dehydratase (A0JUZ5; by sequence model)
- Azoarcus olearius: hisB, Imidazoleglycerol-phosphate dehydratase (A1KAV7; by sequence model)
- Azorhizobium caulinodans (strain ATCC 43989 / DSM 5975 / JCM 20966 / LMG 6465 / NBRC 14845 / NCIMB 13405 / ORS 571): hisB, Imidazoleglycerol-phosphate dehydratase (A8HYU9; by sequence model)
- Azospirillum brasilense: hisB, Imidazoleglycerol-phosphate dehydratase (P18787)
- Azotobacter vinelandii (strain DJ / ATCC BAA-1303): hisB, Imidazoleglycerol-phosphate dehydratase (C1DJC9; by sequence model)
- Bacillus anthracis: hisB, Imidazoleglycerol-phosphate dehydratase (Q81T61; by sequence model)
- Bacillus anthracis (strain A0248): hisB, Imidazoleglycerol-phosphate dehydratase (C3P503; by sequence model)
- Bacillus anthracis (strain CDC 684 / NRRL 3495): hisB, Imidazoleglycerol-phosphate dehydratase (C3L9Q0; by sequence model)
- Bacillus cereus (strain 03BB102): hisB, Imidazoleglycerol-phosphate dehydratase (C1EMQ4; by sequence model)
- Bacillus cereus (strain AH187): hisB, Imidazoleglycerol-phosphate dehydratase (B7HKD1; by sequence model)
- Bacillus cereus (strain AH820): hisB, Imidazoleglycerol-phosphate dehydratase (B7JFZ2; by sequence model)
- Bacillus cereus (strain ATCC 10987 / NRS 248): hisB, Imidazoleglycerol-phosphate dehydratase (P61658; by sequence model)
- Bacillus cereus (strain ATCC 14579 / DSM 31 / CCUG 7414 / JCM 2152 / NBRC 15305 / NCIMB 9373 / NCTC 2599 / NRRL B-3711): hisB, Imidazoleglycerol-phosphate dehydratase (Q81G05; by sequence model)
- Bacillus cereus (strain B4264): hisB, Imidazoleglycerol-phosphate dehydratase (B7HHG2; by sequence model)
- Bacillus cereus (strain G9842): hisB, Imidazoleglycerol-phosphate dehydratase (B7INA0; by sequence model)
- Bacillus cereus (strain Q1): hisB, Imidazoleglycerol-phosphate dehydratase (B9IUZ7; by sequence model)
- Bacillus cereus (strain ZK / E33L): hisB, Imidazoleglycerol-phosphate dehydratase (Q63DX1; by sequence model)
- Bacillus cytotoxicus (strain DSM 22905 / CIP 110041 / 391-98 / NVH 391-98): hisB, Imidazoleglycerol-phosphate dehydratase (A7GMU7; by sequence model)
- Bacillus licheniformis (strain ATCC 14580 / DSM 13 / JCM 2505 / CCUG 7422 / NBRC 12200 / NCIMB 9375 / NCTC 10341 / NRRL NRS-1264 / Gibson 46): hisB, Imidazoleglycerol-phosphate dehydratase (Q65EG0; by sequence model)
- Bacillus mycoides (strain KBAB4) (Bacillus weihenstephanensis): hisB, Imidazoleglycerol-phosphate dehydratase (A9VLH4; by sequence model)
- Bacillus pumilus (strain SAFR-032): hisB, Imidazoleglycerol-phosphate dehydratase (A8FHR2; by sequence model)
- Bacillus subtilis (strain 168): hisB, Imidazoleglycerol-phosphate dehydratase (O34683; by sequence model)
- Bacillus thuringiensis (strain Al Hakam): hisB, Imidazoleglycerol-phosphate dehydratase (A0RBL9; by sequence model)
- Bacillus thuringiensis subsp. konkukian (strain 97-27): hisB, Imidazoleglycerol-phosphate dehydratase (Q6HLE6; by sequence model)
- Bacillus velezensis (strain DSM 23117 / BGSC 10A6 / LMG 26770 / FZB42) (Bacillus amyloliquefaciens subsp. plantarum): hisB, Imidazoleglycerol-phosphate dehydratase (A7Z965; by sequence model)
- Bacteroides fragilis (strain ATCC 25285 / DSM 2151 / CCUG 4856 / JCM 11019 / LMG 10263 / NCTC 9343 / Onslow / VPI 2553 / EN-2): hisB, Histidine biosynthesis bifunctional protein HisB (Q5LB00; by sequence model)
- Bacteroides fragilis (strain YCH46): hisB, Histidine biosynthesis bifunctional protein HisB (Q64RE9; by sequence model)
- Bacteroides thetaiotaomicron (strain ATCC 29148 / DSM 2079 / JCM 5827 / CCUG 10774 / NCTC 10582 / VPI-5482 / E50): hisB, Histidine biosynthesis bifunctional protein HisB (Q8ABA7; by sequence model)
- Baumannia cicadellinicola subsp. Homalodisca coagulata: hisB, Histidine biosynthesis bifunctional protein HisB (Q1LT69; by sequence model)
- Beijerinckia indica subsp. indica (strain ATCC 9039 / DSM 1715 / NCIMB 8712): hisB, Imidazoleglycerol-phosphate dehydratase (B2ICL6; by sequence model)
- Bifidobacterium adolescentis (strain ATCC 15703 / DSM 20083 / NCTC 11814 / E194a): hisB, Imidazoleglycerol-phosphate dehydratase (A1A2H5; by sequence model)
- Bifidobacterium animalis subsp. lactis (strain AD011): hisB, Imidazoleglycerol-phosphate dehydratase (B8DSW4; by sequence model)
- Bifidobacterium longum (strain DJO10A): hisB, Imidazoleglycerol-phosphate dehydratase (B3DQA1; by sequence model)
- Bifidobacterium longum (strain NCC 2705): hisB, Imidazoleglycerol-phosphate dehydratase (Q8G4S7; by sequence model)
- Bifidobacterium longum subsp. infantis (strain ATCC 15697 / DSM 20088 / JCM 1222 / NCTC 11817 / S12): hisB, Imidazoleglycerol-phosphate dehydratase (B7GQ48; by sequence model)
- Blochmanniella floridana: hisB, Histidine biosynthesis bifunctional protein HisB (Q7VQW8; by sequence model)
- Bordetella avium (strain 197N): hisB, Imidazoleglycerol-phosphate dehydratase (Q2KTT4; by sequence model)
- Bordetella bronchiseptica (strain ATCC BAA-588 / NCTC 13252 / RB50) (Alcaligenes bronchisepticus): hisB, Imidazoleglycerol-phosphate dehydratase (Q7WDY2; by sequence model)
- Bordetella parapertussis (strain 12822 / ATCC BAA-587 / NCTC 13253): hisB, Imidazoleglycerol-phosphate dehydratase (Q7W2Y2; by sequence model)
- Bordetella pertussis (strain Tohama I / ATCC BAA-589 / NCTC 13251): hisB, Imidazoleglycerol-phosphate dehydratase (Q7VSY9; by sequence model)
- Bordetella petrii (strain ATCC BAA-461 / DSM 12804 / CCUG 43448 / CIP 107267 / Se-1111R): hisB, Imidazoleglycerol-phosphate dehydratase (A9HWC8; by sequence model)
- Bradyrhizobium diazoefficiens (strain JCM 10833 / BCRC 13528 / IAM 13628 / NBRC 14792 / USDA 110): hisB, Imidazoleglycerol-phosphate dehydratase (Q89WM8; by sequence model)
- Bradyrhizobium sp. (strain BTAi1 / ATCC BAA-1182): hisB, Imidazoleglycerol-phosphate dehydratase (A5E8F1; by sequence model)
- Bradyrhizobium sp. (strain ORS 278): hisB, Imidazoleglycerol-phosphate dehydratase (A4YJV1; by sequence model)
- Brucella abortus (strain 2308): hisB, Imidazoleglycerol-phosphate dehydratase (Q2YQZ2; by sequence model)
- Brucella abortus (strain S19): hisB, Imidazoleglycerol-phosphate dehydratase (B2S980; by sequence model)
- Brucella abortus biovar 1 (strain 9-941): hisB, Imidazoleglycerol-phosphate dehydratase (Q57AH7; by sequence model)
- Brucella anthropi (strain ATCC 49188 / DSM 6882 / CCUG 24695 / JCM 21032 / LMG 3331 / NBRC 15819 / NCTC 12168 / Alc 37) (Ochrobactrum anthropi): hisB, Imidazoleglycerol-phosphate dehydratase (A6WX56; by sequence model)
- Brucella canis (strain ATCC 23365 / NCTC 10854 / RM-666): hisB, Imidazoleglycerol-phosphate dehydratase (A9M9R5; by sequence model)
- Brucella melitensis biotype 1 (strain ATCC 23456 / CCUG 17765 / NCTC 10094 / 16M): hisB, Imidazoleglycerol-phosphate dehydratase (P64366; by sequence model)
- Brucella melitensis biotype 2 (strain ATCC 23457): hisB, Imidazoleglycerol-phosphate dehydratase (C0RFW9; by sequence model)
- Brucella ovis (strain ATCC 25840 / 63/290 / NCTC 10512): hisB, Imidazoleglycerol-phosphate dehydratase (A5VT39; by sequence model)
- Brucella suis (strain ATCC 23445 / NCTC 10510): hisB, Imidazoleglycerol-phosphate dehydratase (B0CJI2; by sequence model)
- Brucella suis biovar 1 (strain 1330): hisB, Imidazoleglycerol-phosphate dehydratase (P64367; by sequence model)
- Buchnera aphidicola subsp. Acyrthosiphon pisum (strain 5A): hisB, Histidine biosynthesis bifunctional protein HisB (B8D8Q4; by sequence model)
- Buchnera aphidicola subsp. Acyrthosiphon pisum (strain APS) (Acyrthosiphon pisum symbiotic bacterium): hisB, Histidine biosynthesis bifunctional protein HisB (P57203; by sequence model)
- Buchnera aphidicola subsp. Acyrthosiphon pisum (strain Tuc7): hisB, Histidine biosynthesis bifunctional protein HisB (B8D708; by sequence model)
- Buchnera aphidicola subsp. Baizongia pistaciae (strain Bp): hisB, Histidine biosynthesis bifunctional protein HisB (P59454; by sequence model)
- Buchnera aphidicola subsp. Schizaphis graminum (strain Sg): hisB, Histidine biosynthesis bifunctional protein HisB (Q9ZHE4; by sequence model)
- Burkholderia ambifaria (strain ATCC BAA-244 / DSM 16087 / CCUG 44356 / LMG 19182 / AMMD) (Burkholderia cepacia (strain AMMD)): hisB, Imidazoleglycerol-phosphate dehydratase (Q0BIW8; by sequence model)
- Burkholderia ambifaria (strain MC40-6): hisB, Imidazoleglycerol-phosphate dehydratase (B1YRV7; by sequence model)
- Burkholderia cenocepacia (strain ATCC BAA-245 / DSM 16553 / LMG 16656 / NCTC 13227 / J2315 / CF5610) (Burkholderia cepacia (strain J2315)): hisB, Imidazoleglycerol-phosphate dehydratase (B4E637; by sequence model)
- Burkholderia cenocepacia (strain HI2424): hisB, Imidazoleglycerol-phosphate dehydratase (A0K3V4; by sequence model)
- Burkholderia lata (strain ATCC 17760 / DSM 23089 / LMG 22485 / NCIMB 9086 / R18194 / 383): hisB, Imidazoleglycerol-phosphate dehydratase (Q39K89; by sequence model)
- Burkholderia mallei (strain ATCC 23344): hisB, Imidazoleglycerol-phosphate dehydratase (Q62GE1; by sequence model)
- Burkholderia mallei (strain NCTC 10229): hisB, Imidazoleglycerol-phosphate dehydratase (A2S750; by sequence model)
- Burkholderia mallei (strain NCTC 10247): hisB, Imidazoleglycerol-phosphate dehydratase (A3MPU8; by sequence model)
- Burkholderia mallei (strain SAVP1): hisB, Imidazoleglycerol-phosphate dehydratase (A1V8H1; by sequence model)
- Burkholderia multivorans (strain ATCC 17616 / 249): hisB, Imidazoleglycerol-phosphate dehydratase (Q845V1; by sequence model)
- Burkholderia orbicola (strain AU 1054): hisB, Imidazoleglycerol-phosphate dehydratase (Q1BS27; by sequence model)
- Burkholderia orbicola (strain MC0-3): hisB, Imidazoleglycerol-phosphate dehydratase (B1JUA1; by sequence model)
- Burkholderia pseudomallei (strain 1106a): hisB, Imidazoleglycerol-phosphate dehydratase (A3P031; by sequence model)
- Burkholderia pseudomallei (strain 1710b): hisB, Imidazoleglycerol-phosphate dehydratase (Q3JMZ8; by sequence model)
- Burkholderia pseudomallei (strain 668): hisB, Imidazoleglycerol-phosphate dehydratase (A3NE97; by sequence model)
- Burkholderia pseudomallei (strain K96243): hisB, Imidazoleglycerol-phosphate dehydratase (Q63Q88; by sequence model)
- Burkholderia thailandensis (strain ATCC 700388 / DSM 13276 / CCUG 48851 / CIP 106301 / E264): hisB, Imidazoleglycerol-phosphate dehydratase (Q2SUA4; by sequence model)
- Burkholderia vietnamiensis (strain G4 / LMG 22486) (Burkholderia cepacia (strain R1808)): hisB, Imidazoleglycerol-phosphate dehydratase (A4JAW5; by sequence model)
- Caldanaerobacter subterraneus subsp. tengcongensis (strain DSM 15242 / JCM 11007 / NBRC 100824 / MB4) (Thermoanaerobacter tengcongensis): hisB, Imidazoleglycerol-phosphate dehydratase (P58877; by sequence model)
- Caldicellulosiruptor bescii (strain ATCC BAA-1888 / DSM 6725 / KCTC 15123 / Z-1320) (Anaerocellum thermophilum): hisB, Imidazoleglycerol-phosphate dehydratase (B9MJR6; by sequence model)
- Caldicellulosiruptor saccharolyticus (strain ATCC 43494 / DSM 8903 / Tp8T 6331): hisB, Imidazoleglycerol-phosphate dehydratase (A4XL23; by sequence model)
- Caldivirga maquilingensis (strain ATCC 700844 / DSM 13496 / JCM 10307 / IC-167): hisB, Imidazoleglycerol-phosphate dehydratase (A8M909; by sequence model)
- Campylobacter concisus (strain 13826): hisB, Imidazoleglycerol-phosphate dehydratase (A7ZEG5; by sequence model)
- Campylobacter curvus (strain 525.92): hisB, Imidazoleglycerol-phosphate dehydratase (A7GXG2; by sequence model)
- Campylobacter fetus subsp. fetus (strain 82-40): hisB, Imidazoleglycerol-phosphate dehydratase (A0RQ64; by sequence model)
- Campylobacter hominis (strain ATCC BAA-381 / DSM 21671 / CCUG 45161 / LMG 19568 / NCTC 13146 / CH001A): hisB, Imidazoleglycerol-phosphate dehydratase (A7I064; by sequence model)
- Campylobacter jejuni (strain RM1221): hisB, Histidine biosynthesis bifunctional protein HisB (Q5HSJ2; by sequence model)
- Campylobacter jejuni subsp. doylei (strain ATCC BAA-1458 / RM4099 / 269.97): hisB, Histidine biosynthesis bifunctional protein HisB (A7H5U9; by sequence model)
- Campylobacter jejuni subsp. jejuni serotype O:2 (strain ATCC 700819 / NCTC 11168): hisB, Histidine biosynthesis bifunctional protein HisB (Q9PM76; by sequence model)
- Campylobacter jejuni subsp. jejuni serotype O:23/36 (strain 81-176): hisB, Histidine biosynthesis bifunctional protein HisB (A1W1K1; by sequence model)
- Campylobacter jejuni subsp. jejuni serotype O:6 (strain 81116 / NCTC 11828): hisB, Histidine biosynthesis bifunctional protein HisB (A8FNR1; by sequence model)
- Candida albicans (Yeast): HIS3, Imidazoleglycerol-phosphate dehydratase (P56090)
- Candida glabrata (strain ATCC 2001 / BCRC 20586 / JCM 3761 / NBRC 0622 / NRRL Y-65 / CBS 138) (Yeast) (Nakaseomyces glabratus): HIS3, Imidazoleglycerol-phosphate dehydratase (Q12578)
- Carboxydothermus hydrogenoformans (strain ATCC BAA-161 / DSM 6008 / Z-2901): hisB, Imidazoleglycerol-phosphate dehydratase (Q3AD51; by sequence model)
- Caulobacter sp. (strain K31): hisB, Imidazoleglycerol-phosphate dehydratase (B0T7A1; by sequence model)
- Caulobacter vibrioides (strain ATCC 19089 / CIP 103742 / CB 15) (Caulobacter crescentus): hisB, Imidazoleglycerol-phosphate dehydratase (Q9A232; by sequence model)
- Caulobacter vibrioides (strain NA1000 / CB15N) (Caulobacter crescentus): hisB, Imidazoleglycerol-phosphate dehydratase (B8GW12; by sequence model)
- Cellvibrio japonicus (strain Ueda107) (Pseudomonas fluorescens subsp. cellulosa): hisB, Imidazoleglycerol-phosphate dehydratase (B3PGA1; by sequence model)
- Cenarchaeum symbiosum (strain A): hisB, Imidazoleglycerol-phosphate dehydratase (A0RZ75; by sequence model)
- Cereibacter sphaeroides (strain ATCC 17023 / DSM 158 / JCM 6121 / CCUG 31486 / LMG 2827 / NBRC 12203 / NCIMB 8253 / ATH 2.4.1.) (Rhodobacter sphaeroides): hisB, Imidazoleglycerol-phosphate dehydratase (O33564; by sequence model)
- Cereibacter sphaeroides (strain ATCC 17025 / ATH 2.4.3) (Rhodobacter sphaeroides): hisB, Imidazoleglycerol-phosphate dehydratase (A4WUS5; by sequence model)
- Cereibacter sphaeroides (strain ATCC 17029 / ATH 2.4.9) (Rhodobacter sphaeroides): hisB, Imidazoleglycerol-phosphate dehydratase (A3PI66; by sequence model)
- Cereibacter sphaeroides (strain KD131 / KCTC 12085) (Rhodobacter sphaeroides): hisB, Imidazoleglycerol-phosphate dehydratase (B9KPD2; by sequence model)
- Chelativorans sp. (strain BNC1): hisB, Imidazoleglycerol-phosphate dehydratase (Q11CL1; by sequence model)
- Chlorobaculum parvum (strain DSM 263 / NCIMB 8327) (Chlorobium vibrioforme subsp. thiosulfatophilum): hisB, Imidazoleglycerol-phosphate dehydratase (B3QMG8; by sequence model)
- Chlorobaculum tepidum (strain ATCC 49652 / DSM 12025 / NBRC 103806 / TLS) (Chlorobium tepidum): hisB, Imidazoleglycerol-phosphate dehydratase (Q8KEF4; by sequence model)
- Chlorobium chlorochromatii (strain CaD3): hisB, Imidazoleglycerol-phosphate dehydratase (Q3AQD7; by sequence model)
- Chlorobium limicola (strain DSM 245 / NBRC 103803 / 6330): hisB, Imidazoleglycerol-phosphate dehydratase (B3EDX3; by sequence model)
- Chlorobium luteolum (strain DSM 273 / BCRC 81028 / 2530) (Pelodictyon luteolum): hisB, Imidazoleglycerol-phosphate dehydratase (Q3B4Y6; by sequence model)
- Chlorobium phaeobacteroides (strain BS1): hisB, Imidazoleglycerol-phosphate dehydratase (B3EKC2; by sequence model)
- Chlorobium phaeobacteroides (strain DSM 266 / SMG 266 / 2430): hisB, Imidazoleglycerol-phosphate dehydratase (A1BF00; by sequence model)
- Chlorobium phaeovibrioides (strain DSM 265 / 1930) (Prosthecochloris vibrioformis (strain DSM 265)): hisB, Imidazoleglycerol-phosphate dehydratase (A4SF66; by sequence model)
- Chloroflexus aggregans (strain MD-66 / DSM 9485): hisB, Imidazoleglycerol-phosphate dehydratase (B8G451; by sequence model)
- Chloroflexus aurantiacus (strain ATCC 29366 / DSM 635 / J-10-fl): hisB, Imidazoleglycerol-phosphate dehydratase (A9WDZ1; by sequence model)
- Chloroherpeton thalassium (strain ATCC 35110 / GB-78): hisB, Imidazoleglycerol-phosphate dehydratase (B3QTX2; by sequence model)
- Chromobacterium violaceum (strain ATCC 12472 / DSM 30191 / JCM 1249 / CCUG 213 / NBRC 12614 / NCIMB 9131 / NCTC 9757 / MK): hisB, Imidazoleglycerol-phosphate dehydratase (Q7P0F3; by sequence model)
- Chromohalobacter israelensis (strain ATCC BAA-138 / DSM 3043 / CIP 106854 / NCIMB 13768 / 1H11) (Chromohalobacter salexigens): hisB, Imidazoleglycerol-phosphate dehydratase (Q1R077; by sequence model)
- Citrifermentans bemidjiense (strain ATCC BAA-1014 / DSM 16622 / JCM 12645 / Bem) (Geobacter bemidjiensis): hisB, Imidazoleglycerol-phosphate dehydratase (B5EDR7; by sequence model)
- Clavibacter michiganensis subsp. michiganensis (strain NCPPB 382): hisB, Imidazoleglycerol-phosphate dehydratase (A5CSK8; by sequence model)
- Clavibacter sepedonicus (Clavibacter michiganensis subsp. sepedonicus): hisB, Imidazoleglycerol-phosphate dehydratase (B0RHB5; by sequence model)
- Clostridioides difficile (strain 630) (Peptoclostridium difficile): hisB, Imidazoleglycerol-phosphate dehydratase (Q18C69; by sequence model)
- Clostridium acetobutylicum (strain ATCC 824 / DSM 792 / JCM 1419 / IAM 19013 / LMG 5710 / NBRC 13948 / NRRL B-527 / VKM B-1787 / 2291 / W): hisB, Imidazoleglycerol-phosphate dehydratase (Q97KI1; by sequence model)
- Clostridium beijerinckii (strain ATCC 51743 / NCIMB 8052) (Clostridium acetobutylicum): hisB, Imidazoleglycerol-phosphate dehydratase (A6LT19; by sequence model)
- Clostridium botulinum (strain 657 / Type Ba4): hisB, Imidazoleglycerol-phosphate dehydratase (C3KVX2; by sequence model)
- Clostridium botulinum (strain ATCC 19397 / Type A): hisB, Imidazoleglycerol-phosphate dehydratase (A7FU78; by sequence model)
- Clostridium botulinum (strain Alaska E43 / Type E3): hisB, Imidazoleglycerol-phosphate dehydratase (B2UX23; by sequence model)
- Clostridium botulinum (strain Hall / ATCC 3502 / NCTC 13319 / Type A): hisB, Imidazoleglycerol-phosphate dehydratase (A5I242; by sequence model)
- Clostridium botulinum (strain Kyoto / Type A2): hisB, Imidazoleglycerol-phosphate dehydratase (C1FN38; by sequence model)
- Clostridium botulinum (strain Langeland / NCTC 10281 / Type F): hisB, Imidazoleglycerol-phosphate dehydratase (A7GDQ3; by sequence model)
- Clostridium botulinum (strain Okra / Type B1): hisB, Imidazoleglycerol-phosphate dehydratase (B1ILA6; by sequence model)
- Clostridium kluyveri (strain ATCC 8527 / DSM 555 / NBRC 12016 / NCIMB 10680 / K1): hisB, Imidazoleglycerol-phosphate dehydratase (A5N7Q8; by sequence model)
- Clostridium kluyveri (strain NBRC 12016): hisB, Imidazoleglycerol-phosphate dehydratase (B9E169; by sequence model)
- Clostridium novyi (strain NT): hisB, Imidazoleglycerol-phosphate dehydratase (A0PXP6; by sequence model)
- Colwellia psychrerythraea (strain 34H / ATCC BAA-681) (Vibrio psychroerythus): hisB, Histidine biosynthesis bifunctional protein HisB (Q47XB6; by sequence model)
- Corynebacterium diphtheriae (strain ATCC 700971 / NCTC 13129 / Biotype gravis): hisB, Imidazoleglycerol-phosphate dehydratase (P60884; by sequence model)
- Corynebacterium efficiens (strain DSM 44549 / YS-314 / AJ 12310 / JCM 11189 / NBRC 100395): hisB, Imidazoleglycerol-phosphate dehydratase (Q8FNZ2; by sequence model)
- Corynebacterium glutamicum (strain ATCC 13032 / DSM 20300 / JCM 1318 / BCRC 11384 / CCUG 27702 / LMG 3730 / NBRC 12168 / NCIMB 10025 / NRRL B-2784 / 534): hisB, Imidazoleglycerol-phosphate dehydratase (Q9KJU3; by sequence model)
- Corynebacterium glutamicum (strain R): hisB, Imidazoleglycerol-phosphate dehydratase (A4QFG5; by sequence model)
- Corynebacterium jeikeium (strain K411): hisB, Imidazoleglycerol-phosphate dehydratase (Q4JW57; by sequence model)
- Corynebacterium urealyticum (strain ATCC 43042 / DSM 7109): hisB, Imidazoleglycerol-phosphate dehydratase (B1VH93; by sequence model)
- Cryptococcus deneoformans (strain B-3501A) (Cryptococcus neoformans var. neoformans serotype D): HIS3, Imidazoleglycerol-phosphate dehydratase (P0CO23)
- Cupriavidus metallidurans (strain ATCC 43123 / DSM 2839 / NBRC 102507 / CH34) (Ralstonia metallidurans): hisB, Imidazoleglycerol-phosphate dehydratase (Q1LIA8; by sequence model)
- Cupriavidus necator (strain ATCC 17699 / DSM 428 / KCTC 22496 / NCIMB 10442 / H16 / Stanier 337) (Ralstonia eutropha): hisB, Imidazoleglycerol-phosphate dehydratase (Q0K689; by sequence model)
- Cupriavidus pinatubonensis (strain JMP 134 / LMG 1197) (Cupriavidus necator (strain JMP 134)): hisB, Imidazoleglycerol-phosphate dehydratase (Q46WL4; by sequence model)
- Cupriavidus taiwanensis (strain DSM 17343 / BCRC 17206 / CCUG 44338 / CIP 107171 / LMG 19424 / R1) (Ralstonia taiwanensis (strain LMG 19424)): hisB, Imidazoleglycerol-phosphate dehydratase (B3R798; by sequence model)
- Cutibacterium acnes (strain DSM 16379 / KPA171202) (Propionibacterium acnes): hisB, Imidazoleglycerol-phosphate dehydratase (Q6A8L3; by sequence model)
- Dechloromonas aromatica (strain RCB): hisB, Imidazoleglycerol-phosphate dehydratase (Q47AM0; by sequence model)
- Dehalococcoides mccartyi (strain ATCC BAA-2100 / JCM 16839 / KCTC 5957 / BAV1): hisB, Imidazoleglycerol-phosphate dehydratase (A5FR28; by sequence model)
- Dehalococcoides mccartyi (strain ATCC BAA-2266 / KCTC 15142 / 195) (Dehalococcoides ethenogenes (strain 195)): hisB, Imidazoleglycerol-phosphate dehydratase (Q3Z880; by sequence model)
- Dehalococcoides mccartyi (strain CBDB1): hisB, Imidazoleglycerol-phosphate dehydratase (Q3ZXL9; by sequence model)
- Deinococcus deserti (strain DSM 17065 / CIP 109153 / LMG 22923 / VCD115): hisB, Imidazoleglycerol-phosphate dehydratase (C1D1S1; by sequence model)
